EIF2AK1 (Homo sapiens): relations recorded in Comparative Toxicogenomics Database
Pathway Commons computed the links between genes from records about chemicals. Many just mean that two genes share a chemical or a treatment in the cited papers.

EIF2AK1 changes the state of EIF2S1 [PMID 3352609, 7622470, 7641700, 9930704, 10026192, 11432733 and 96 more].
EIF2AK1 is affected by Delta(9)-tetrahydrocannabinol [PMID 29691375]; FR900359 [PMID 37730182]; Lactic Acid [PMID 30851411]; N(alpha)-methyl-L-tryptophan [PMID 31054353]; aflatoxin B1 [PMID 30157460]; benzo[a]pyrene [PMID 30157460]; bisphenol A [PMID 31601247]; caffeine [PMID 35688186]; carbamazepine [PMID 24752500]; coumarin [PMID 35688186]; cyclosporin A [PMID 25562108]; diclofenac [PMID 24752500]; doxorubicin [PMID 29803840]; methylmercury chloride [PMID 28001369]; sodium dodecyl sulfate [PMID 31734321]; valproic acid [PMID 17963808, 23179753, 25979313].